Coenzyme B Biosynthesis in Methanosarcina acetivorans C2A
Subsystem of OptFlux repository model iVS941, a genome-scale metabolic model of Methanosarcina acetivorans C2A. It holds 18 reactions and 14 genes.
The model file names no subsystems; reactions are grouped by the subsystem or pathway that their identifiers have in BiGG, VMH, KEGG or MetaCyc, so a group may be only a fragment of its pathway.

1. alpha ketoglutarate CoA ligase (AKGCAL), EC 4.1.3
   Acetyl CoA + 2 Oxoglutarate -> Coenzyme A + H + trans homoaconitate  (cytosol)
   Genes: MA_RS06370 [MA1225] or MA_RS17445 [MA3342] or MA_RS19760 [MA3793] or MA_RS22265 [MA4264] or MA_RS24085 [MA4615]

2. trans homoaconitate hydrolase (THACH)
   H2O + trans homoaconitate <-> S homocitrate  (cytosol)

3. S homocitrate dehydratase (SHCD)
   S homocitrate <-> H2O + cis homoaconitate  (cytosol)

4. cis homoaconitate hydrolase (CHACH)
   H2O + cis homoaconitate <-> threo isohomocitrate  (cytosol)
   Genes: MA_RS07220 [MA1393] or (hacA [MA3085] and MA_RS01085 [MA0202]) or (hacB [MA1223]) or hacB [MA3751]

5. threo isohomocitrate dehydrogenase (TIHCD)
   threo isohomocitrate + Nicotinamide adenine dinucleotide -> CO2 + Nicotinamide adenine dinucleotide reduced + 2 oxohexanedioic acid  (cytosol)
   Genes: MA_RS01080 [MA0201] or MA_RS19530 [MA3748] or MA_RS22270 [MA4265]

6. alpha ketoadipate CoA ligase (AKACAL)
   Acetyl CoA + H2O + 2 oxohexanedioic acid -> R homo 2citrate + Coenzyme A + H  (cytosol)
   Genes: MA_RS06370 [MA1225] or MA_RS17445 [MA3342] or MA_RS19760 [MA3793] or MA_RS22265 [MA4264] or MA_RS24085 [MA4615]

7. R homo 2citrate dehydratase (RH2CD), EC 4.2.1.114
   R homo 2citrate <-> cis homo 2aconitate + H2O  (cytosol)
   Genes: MA_RS07220 [MA1393] or (hacA [MA3085] and MA_RS01085 [MA0202]) or (hacB [MA1223]) or hacB [MA3751]

8. cis homo 2aconitate hydrolase (CH2ACH), EC 4.2.1.114
   cis homo 2aconitate + H2O <-> threo iso homo 2citrate  (cytosol)
   Genes: MA_RS07220 [MA1393] or (hacA [MA3085] and MA_RS01085 [MA0202]) or (hacB [MA1223]) or hacB [MA3751]

9. threo iso homo 2citrate dehydrogenase (TIH2CD)
   Nicotinamide adenine dinucleotide + threo iso homo 2citrate -> CO2 + Nicotinamide adenine dinucleotide reduced + 2 oxoheptanedioic acid  (cytosol)
   Genes: MA_RS01080 [MA0201] or MA_RS19530 [MA3748] or MA_RS22270 [MA4265]

10. alpha ketopimelate CoA ligase (AKPCAL)
   Acetyl CoA + H2O + 2 oxoheptanedioic acid -> R homo 3citrate + Coenzyme A + H  (cytosol)
   Genes: MA_RS06370 [MA1225] or MA_RS17445 [MA3342] or MA_RS19760 [MA3793] or MA_RS22265 [MA4264] or MA_RS24085 [MA4615]

11. R homo 3citrate dehydratase (RH3CD), EC 4.2.1.114
   R homo 3citrate <-> H2O + cis homo 3aconitate  (cytosol)
   Genes: MA_RS07220 [MA1393] or (hacA [MA3085] and MA_RS01085 [MA0202]) or (hacB [MA1223]) or hacB [MA3751]

12. cis homo 3aconitate hydrolase (CH3ACH), EC 4.2.1.114
   H2O + cis homo 3aconitate <-> threo iso homo 3citrate  (cytosol)
   Genes: MA_RS07220 [MA1393] or (hacA [MA3085] and MA_RS01085 [MA0202]) or (hacB [MA1223]) or hacB [MA3751]

13. threo iso homo 3citrate dehydrogenase (TIH3CD)
   Nicotinamide adenine dinucleotide + threo iso homo 3citrate -> 2 oxooctanedioic acid + CO2 + Nicotinamide adenine dinucleotide reduced  (cytosol)
   Genes: MA_RS01080 [MA0201] or MA_RS19530 [MA3748] or MA_RS22270 [MA4265]

14. alpha ketosubmerate CoA ligase (AKSCAL)
   2 oxooctanedioic acid + Acetyl CoA + H2O -> R Glycerate + Pimeloyl CoA  (cytosol)

15. alpha ketosubmerate decarboxylase (AKSDC)
   2 oxooctanedioic acid + H -> 7 oxoheptanoic acid + CO2  (cytosol)

16. 7 mercaptoheptanoate synthase (7MHS)
   7 oxoheptanoic acid + L Cysteine + H + Nicotinamide adenine dinucleotide reduced -> 7 mercaptoheptanoic acid + Nicotinamide adenine dinucleotide + L Serine  (cytosol)

17. 7 mercaptoheptanoylthreonine synthase (7MHTS)
   7 mercaptoheptanoic acid + ATP + L Threonine -> 7 mercaptoheptanoylthreonine + ADP + H + Phosphate  (cytosol)
   Genes: MA_RS01795 [MA0339] or MA_RS20900 [MA4006]

18. coenzyme b synthatse (COBS), EC 2.7.1.-
   7 mercaptoheptanoylthreonine + ATP -> ADP + coenzyme b + H  (cytosol)